Ortholog: RcsF protein
KEGG ortholog K06080
Symbol: rcsF

Pathways:
- Two-component system (map02020)

Genes in model organisms:
- Escherichia coli K-12 MG1655: rcsF

References:
- Gervais FG and Drapeau GR. Identification, cloning, and characterization of rcsF, a new regulator gene for exopolysaccharide synthesis that suppresses the division mutation ftsZ84 in Escherichia coli K-12. J Bacteriol 174:8016-22 (1992) PMID:1459951
- Majdalani N et al. Role of RcsF in signaling to the Rcs phosphorelay pathway in Escherichia coli. J Bacteriol 187:6770-8 (2005) doi:10.1128/JB.187.19.6770-6778.2005
